TRAP Analysis in PV+ cells after Chronic Fluoxetine Treatment
Chronic treatment with fluoxetine regulates mitochondrial features and plasticity-associated transcriptomic pathways in parvalbumin-positive interneurons of prefrontal cortex. Elias Jetsonen, et al. Neuropsychopharmacology. 2025 Sep 8;50(12). PMC12518560, F2

a, b Results of pathway enrichment analysis of GO Molecular Function -pathways in PV+ cells clustered into 50 subgroups. Numbers correspond to individual pathways in Supplementary Table 3. a Downregulated pathways predominantly involve mitochondrial energy production, including NADH dehydrogenase activity, oxidoreductase activity, cytochrome c function, electron transport, proton transmembrane transport, and ATP synthase. Additionally, downregulation of ribosome-related pathways is observed, suggesting a broad impact on cellular metabolism and protein synthesis. b Upregulated pathways are related to phosphatase activity, amino acid transmembrane transport, and voltage-gated potassium channels, highlighting enhanced synaptic and signaling activities [12]. The complete details of the 50 pathways are listed in Supplemental Table 3
